One subsystem of OptFlux repository model AraGEM, a genome-scale metabolic model of Arabidopsis thaliana: 3 reactions and 1 gene.

- L-Cysteate → Taurine + CO2_c in the cytosol. glutamate decarboxylase 2 (GAD 2) (EC 4.1.1.29), no gene assigned.
- (5-L-Glutamyl)-peptide + Taurine → Peptide + 5-L-Glutamyl-taurine in the cytosol. gamma-glutamyltranspeptidase family protein (EC 2.3.2.2), encoded by GGT1.
- 3-Sulfino-L-alanine → Hypotaurine + CO2_c in the cytosol. glutamate decarboxylase 2 (GAD 2) (EC 4.1.1.29), no gene assigned.

Subsystem: Taurine and hypotaurine metabolism